Organism: Escherichia coli O17:K52:H18 (strain UMN026 / ExPEC)

Sub-pathway: L-isoleucine from 2-oxobutanoate
Step 2 of 4: Ketol-acid reductoisomerase (NADP(+)), gene ilvC (ECUMN_4300), UniProt B7NF81, EC 1.1.1.86
  (2R)-2,3-dihydroxy-3-methylbutanoate + NADP(+) = (2S)-2-acetolactate + NADPH + H(+) [RHEA:22068]
  (2R,3R)-2,3-dihydroxy-3-methylpentanoate + NADP(+) = (S)-2-ethyl-2-hydroxy-3-oxobutanoate + NADPH + H(+) [RHEA:13493]
  Cofactors: Mg(2+)
  Function: Involved in the biosynthesis of branched-chain amino acids (BCAA). Catalyzes an alkyl-migration followed by a ketol-acid reduction of (S)-2-acetolactate (S2AL) to yield (R)-2,3-dihydroxy-isovalerate. In the isomerase reaction, S2AL is rearranged via a Mg-dependent methyl migration to produce 3-hydroxy-3-methyl-2-ketobutyrate (HMKB). In the reductase reaction, this 2-ketoacid undergoes a metal-dependent reduction by NADPH to yield (R)-2,3-dihydroxy-isovalerate.
  Evidence for the pathway: by sequence model
Step 3 of 4: Dihydroxy-acid dehydratase, gene ilvD (ECUMN_4297), UniProt B7NF78, EC 4.2.1.9
  (2R)-2,3-dihydroxy-3-methylbutanoate => 3-methyl-2-oxobutanoate + H2O [RHEA:24809]
  (2R,3R)-2,3-dihydroxy-3-methylpentanoate => (S)-3-methyl-2-oxopentanoate + H2O [RHEA:27694]
  Cofactors: [2Fe-2S] cluster, Mg(2+)
  Evidence for the pathway: by sequence model

Pathway: L-isoleucine biosynthesis (amino-acid biosynthesis) in Escherichia coli O17:K52:H18 (strain UMN026 / ExPEC).
